B 24-76
organism not stated, Comparative Toxicogenomics Database, MeSH C058041

B 24-76 results in decreased activity of protein:
- ADRB1 (PMID 2974281)

B 24-76 results in increased activity of protein:
- ADRB2 (PMID 2974281)
